Inositol phosphate metabolism

Organism: Neospora caninum Liverpool
Source: Library of Apicomplexan Metabolic Pathways (LAMP)

Enzymes:
- Phosphatidylinositol 3-kinase; EC Number: 2.7.1.137; Gene id: NCLIV_006980
- Phosphatidylinositol 3-kinase; EC Number: 2.7.1.137; Gene id: NCLIV_052580
- Inositol-polyphosphate multikinase; EC Number: 2.7.1.151; Gene id: NCLIV_002970
- Inositol-polyphosphate multikinase; EC Number: 2.7.1.151; Gene id: NCLIV_023370
- 1-Phosphatidylinositol 4-kinase; EC Number: 2.7.1.67; Gene id: NCLIV_001980
- 1-Phosphatidylinositol 4-kinase; EC Number: 2.7.1.67; Gene id: NCLIV_044900
- 1-phosphatidylinositol-4-phosphate 5-kinase; EC Number: 2.7.1.68; Gene id: NCLIV_012830
- 1-phosphatidylinositol-4-phosphate 5-kinase; EC Number: 2.7.1.68; Gene id: NCLIV_030000
- 1-phosphatidylinositol-4-phosphate 5-kinase; EC Number: 2.7.1.68; Gene id: NCLIV_031010
- 1-phosphatidylinositol-4-phosphate 5-kinase; EC Number: 2.7.1.68; Gene id: NCLIV_054520
- 1-phosphatidylinositol-4-phosphate 5-kinase; EC Number: 2.7.1.68; Gene id: NCLIV_056590
- 1-phosphatidylinositol-4-phosphate 5-kinase; EC Number: 2.7.1.68; Gene id: NCLIV_062980
- CDP diacylglycerol-inositol 3-phosphatidyltransferase; EC Number: 2.7.8.11; Gene id: NCLIV_002660
- Inositol 1-phosphatase; EC Number: 3.1.3.25; Gene id: NCLIV_006000
- Phosphoinositide-5-phosphatase; EC Number: 3.1.3.36; Gene id: NCLIV_015250
- Phosphoinositide-5-phosphatase; EC Number: 3.1.3.36; Gene id: NCLIV_015680
- Inositol-polyphosphate 5-phosphatase; EC Number: 3.1.3.56; Gene id: NCLIV_000140
- Inositol-polyphosphate 5-phosphatase; EC Number: 3.1.3.56; Gene id: NCLIV_041220
- Inositol-1,4-bisphosphate 1-phosphatase; EC Number: 3.1.3.57; Gene id: Missing in annotation
- Phosphatidylinositol-3,4,5-trisphosphate-3-phosphatase; EC Number: 3.1.3.67; Gene id: NCLIV_032580
- Phosphoinositide phospholipase C; EC Number: 3.1.4.11; Gene id: NCLIV_064970
- SEC14; EC Number: none; Gene id: NCLIV_008680
- SEC14; EC Number: none; Gene id: NCLIV_022520
- Phosphatidylinositol transfer protein; EC Number: none; Gene id: NCLIV_041820
- Phosphoinositide-binding protein; EC Number: none; Gene id: NCLIV_045060
- SEC14; EC Number: none; Gene id: NCLIV_050900
- Phosphoinositide-binding protein; EC Number: none; Gene id: NCLIV_053990
- substrate 1-D-myo-inositol-3P, from Host?
- substrate CDP-diacylglycerol, from Phosphatidylethanolamine and phosphatidylserine metabolism

Sources of metabolites
